One subsystem of Ankrah2021 - Genome scale metabolic model of Drosophila gut microbe Lactobacillus brevis (BioModels MODEL2002040005), a genome-scale metabolic model of Levilactobacillus brevis: 1 reaction and 1 gene.

1. Acetolactate synthase, EC 2.2.1.6
   H+ + 2 Pyruvate → (S)-2-Acetolactate + CO2  (cytoplasm)
   Genes: LbDm2_2342

Subsystem: Valine biosynthesis